A KEGG ortholog group

[Pathways]
- MicroRNAs in cancer (map05206)

[Functional classification]
- KEGG Orthology (KO) > Brite Hierarchies > Protein families: signaling and cellular processes > Exosome
- KEGG Orthology (KO) > Brite Hierarchies > RNA family > Non-coding RNAs
- Exosome > Exosomal RNA > Exosomal RNA of ovarian cancer cells
- Non-coding RNAs > Other eukaryotic RNA > Micro RNA

The ortholog described above: microRNA 193
KEGG ortholog K17148
Symbol: MIR193

[Genes in model organisms]
- Homo sapiens (human): MIR193B
- Mus musculus (house mouse): Mir193b
- Rattus norvegicus (rat): Mir193b
- Danio rerio (zebrafish): mir193b

[References]
- Lenarduzzi M et al. MicroRNA-193b enhances tumor progression via down regulation of neurofibromin 1. PLoS One 8:e53765 (2013) PMID:23335975
